Pathway figure: Oncogene and tumor suppressor gene products regulate glucose and glutamine metabolism in cancer
Paper: Cancer metabolism: New insights into classic characteristics. Yasumasa Kato, et al. Jpn Dent Sci Rev. 2018 Feb;54(1):8-21. PMC5884251, F1
Automatic matches of the figure's words to Homo sapiens gene names (unchecked): NEK2, HK2, TIGAR, SIRT6, GAPDH, PGK1, PGM1, GLS2, ENO1, LDHA, PDK1, GLUD1, GOT2, SCO2, PINK1, GOT1, PTEN

Caption: Oncogene and tumor suppressor gene products regulate glucose and glutamine metabolism in cancer. Glycolysis is the main source of ATP production rather than oxidative phosphorylation (OXPHOS) in tumor cells. Glucose transporters and glycolysis metabolic enzymes are up-regulated by oncogene product c-Myc. It was believed that mutation of p53 causes loss of function. More recently, p53’s mutation-based “gain of function” has been accepted: e.g., IκB kinase (IKK) is inhibited by wild type p53 (wtp53) but activated by mutant p53 (mutp53). Glucose transporter 4 (GLUT4) and phosphoglycerate mutase (PGM1) activities are also regulated by p53 in the same way. This means reprogramming of which metabolic pathway is directed to lactate when cellular transformation occurs. This is a significant reprogramming of metabolic pathways during carcinogenesis. Hypoxia accelerates glycolysis dependency for energy production through activation of hypoxia-inducible transcription factor 1 (HIF1). Malate and oxaloacetate (OAA) in the TCA cycle can be metabolized to pyruvate in cytosol. Especially, this pathway is important for metabolism of glutamine, rather than glucose, through α-ketoglutarate (α-KG) (see ). Two isozymes of glutamine-OAA transaminase (GOT) are closely associated in this pathway. ASCT2, neutral amino acid transporter; SIRT6, distant mammalian Sir2 homolog (sirtuin 6); NEK2, never in mitosis gene A-related kinase 2; NF-κB, nuclear factor-κB; HK2, hexokinase 2, TIGAR, TP-53-induced glycolysis and apoptosis regulator; PFK1/2, 6-phosphofructo 1-kinase 1/2; AMPK, AMP-activated protein kinase; ALDA/C, aldolase A/C; TPI, triosephosphate isomerase; GAPDH, glyceraldehyde-3-phosphate-dehydrogenase; PGK1, phosphoglycerate kinase 1; PGM1, phosphoglycerate mutase 1; ENO1, enolase 1; PKM1/M2, pyruvate kinase M1/M2; LDHA, lactate dehydrogenase A; Nrf2, NF-E2-related factor 2; PDH, pyruvate dehydrogenase; PDK1, pyruvate dehydrogenase kinase 1; PTEN, tensin homolog on chromosome ten; PINK1, PTEN-induced putative kinase 1; SCO2, cytochrome c oxidase assembly factor 2; GLS1/2, glutaminase 1/2; GLUD1, glutamate dehydrogenase 1; TCA cycle, tricarboxylic acid cycle.
